SBH1, sphingoid base hydroxylase 1 (Arabidopsis thaliana)

Lipid-related gene in the LIPID MAPS Proteome Database (LMP011298). Gene ID 843300. UniProt Q8VYI1.

Synonyms: F24J1.22; SBH1; sphingoid base hydroxylase 1
Alternate names: sphingoid base hydroxylase 1
EC Number: 1.14.13.169
Summary: Encodes one of the two redundant sphingoid base hydroxylases (SBH). Involved in sphingolipid trihydroxy long-chain base (4-hydroxysphinganine) biosynthesis. Double mutants of SBHs were dwarfed and not able to progress from vegetative to reproductive growth.
Catalytic Activity: Sphinganine + NADPH + O(2) = phytosphingosine + NADP(+) + H(2)O. {ECO:0000269 PubMed:11297741}.
Cofactor: Name=Fe cation; Xref=ChEBI:CHEBI:24875; Evidence={ECO:0000250};
Disruption Phenotype: No visible phenotype; due to the redundancy with SBH2. Sbh1 and sbh2 double mutants are severely dwarfed, do not progress from vegetative to reproductive growth and have enhanced expression of programmed cell death associated-genes. {ECO:0000269 PubMed:18612100}.
Function: Involved in sphingolipid trihydroxy long-chain base (4- hydroxysphinganine) biosynthesis. Can use C18- and C20-sphinganine as substrates to produce C18- and C20-phytosphinganines (D-ribo-2- amino-1,3,4-trihydroxyoctadecane and -eicosane). {ECO:0000269 PubMed:11297741, ECO:0000269 PubMed:18612100}.
Pathway: Membrane lipid metabolism; sphingolipid biosynthesis.
Similarity: Belongs to the sterol desaturase family. {ECO:0000305}.
Subcellular Location: Endoplasmic reticulum membrane {ECO:0000269 PubMed:18612100}; Multi-pass membrane protein {ECO:0000269 PubMed:18612100}.
Tissue Specificity: Ubiquitous, with higher levels in flowers and roots. {ECO:0000269 PubMed:18612100}.
KEGG pathways: Metabolic pathways; Sphingolipid metabolism
BioCyc pathways: sphingolipid biosynthesis (plants)
GO function: iron ion binding (IEA); sphingosine hydroxylase activity (IGI)
GO process: fatty acid biosynthetic process (IEA); photomorphogenesis (IMP); sphingoid biosynthetic process (IMP)
GO component: endoplasmic reticulum (IDA); Golgi apparatus (IDA); integral component of membrane (IEA)
Domains: Fatty_acid_hydroxylase